Richards2016 - Genome-scale metabolic reconstruction of Methanococcus maripaludis (iMR539) (BioModels BIOMD0000001099): CO2 Uptake, Carboxysome
Organism: Methanococcus maripaludis
1 reaction and 2 genes.

- CO2 + H2O → H+ + H2CO3 in the cytosol. Carbonic acid hydro-lyase (EC 4.2.1.1), encoded by MMP1299 or MMP0049.

Genes: MMP1299, MMP0049